Saccharin
KEGG compound C12283

[Properties]
Formula: C7H5NO3S
Exact mass: 182.9990
Mol weight: 183.19

[Pathways]
Taste transduction (map04742)

[Comment]
Same as: D01085

[Cross-references]
CAS: 81-07-2
PubChem: 14427
PDB-CCD: LSA[PDBj]
